PTPRM
Organism: Homo sapiens
Protein name: Receptor-type tyrosine-protein phosphatase mu

Ligands in cell-cell communication lists:
CDH1 (Cadherin-1): listed by Baccin 2019 (via LIANA), CellTalkDB, Cellinker (via LIANA), EMBRACE (via LIANA), LIANA consensus, LRdb, NicheNet v1, NicheNet v2, OmniPath ligrecextra, Ramilowski 2015, connectomeDB2020, iTALK; plasma membrane ligand; literature supported; predicted; PMID 9531566, 7642713, 15588985
PTPRM (Receptor-type tyrosine-protein phosphatase mu): listed by CellChatDB v2, ConnectomeDB2025, ICELLNET v2, NicheNet v1, NicheNet v2, connectomeDB2020; PTPRM signalling; cell-cell contact; KEGG: hsa04514; Cell adhesion; plasma membrane ligand; PMID 8394372
DSCAM (Cell adhesion molecule DSCAM): listed by Cellinker (via LIANA), ICELLNET v2, NicheNet v2; Cell adhesion; PMID 32822567
DSCAML1 (Cell adhesion molecule DSCAML1): listed by Cellinker (via LIANA), ICELLNET v2, NicheNet v2; Cell adhesion; PMID 32822567
CDH2 (Cadherin-2): listed by NicheNet v1; predicted
D-Mannose: listed by MetaLinksDB; metabolite binding; score 800
Glycine: listed by MetaLinksDB; metabolite binding; score 582
Sodium: listed by MetaLinksDB; metabolite binding; score 800